Oxidative Stress in HIV Infection and Alcohol Use: Role of Redox Signals in Modulation of Lipid Rafts and ATP-Binding Cassette Transporters
Oxidative Stress in HIV Infection and Alcohol Use: Role of Redox Signals in Modulation of Lipid Rafts and ATP-Binding Cassette Transporters. Samikkannu Thangavel, et al. Antioxid Redox Signal. 2018 Feb 1;28(4):324-337. PMC5743035, F8

The schematic pathway of HIV infection with alcohol induced oxidative stress, and redox inhibition affected lipid rafts-mediated downstream signaling network AA metabolites and ABC transporters associated immune dysfunction and disease progression. To see this illustration in color, the reader is referred to the web version of this article at www.liebertpub.com/ars

Automatic matches of the figure's words to Homo sapiens gene names (unchecked): GSS, HMGCR, DHCR7
